Text mining of the figure suggests these Homo sapiens genes: HLA-C, TRBV20OR9-2, TRA, TRB, TRD, TRG, CD28, CTLA4, PDCD1, RPL17, CD274

Caption: Mechanism of action of immune checkpoint inhibitors (ICIs). ICIs work by blocking inhibitory pathways that suppress immune responses. Ipilimumab targets CTLA-4, which is expressed on activated T cells in lymphoid organs. Nivolumab and Pembrolizumab target PD-1, which is found on T cells in peripheral tissues. Atezolizumab, Durvalumab, and Avelumab target PD-L1, which is expressed on both tumor cells and immune cells. Created in BioRender. Rubini, S. (2025) https://BioRender.com/0s4w3t6 (accessed on 9 May 2025)
Paper: Drug-Induced Sarcoid-like Reactions Associated to Targeted Therapies and Biologic Agents. Federica Andolfi, et al. Diagnostics (Basel). 2025 Jul;15(13). PMC12249406, F2
Pathway figure: Action of immune checkpoint inhibitors (ICIs)
